# Corynomycolic acid
KEGG compound C16793

[Properties]
- Formula: C32H64O3
- Exact mass: 496.4855
- Mol weight: 496.8488

[Classification]
- Lipids > FA  Fatty acyls > FA01 Fatty Acids and Conjugates > FA0105 Hydroxy fatty acids

[Cross-references]
- CAS: 446-21-9
- PubChem: 96023317
- ChEBI: 60916
- LIPIDMAPS: LMFA01050506
- NIKKAJI: J858.593H
